MNXR131472: alpha-amylase

Reaction: maltoheptaose (MNXM1092276) + H(+) (MNXM1) + 4-nitrophenol (MNXM526) = p-Nitrophenylmaltoheptaoside (MNXM168802) + H2O (WATER)
Mass and charge balanced.
Compounds:
- maltoheptaose (MNXM1092276; chebi:62010), C42H72O36, charge 0, SMILES O=C[C@H](O)[C@@H](O)[C@H](O[C@H]1O[C@H](CO)[C@@H](O[C@H]2O[C@H](CO)[C@@H](O[C@H]3O[C@H](CO)[C@@H](O[C@H]4O[C@H](CO)[C@@H](O[C@H]5O[C@H](CO)[C@@H](O[C@H]6O[C@H](CO)[C@@H](O)[C@H](O)[C@H]6O)[C@H](O)[C@H]5O)[C@H](O)[C@H]4O)[C@H](O)[C@H]3O)[C@H](O)[C@H]2O)[C@H](O)[C@H]1O)[C@H](O)CO
- H(+) (MNXM1; mnx:PROTON), H, charge 1, SMILES [H+]
- 4-nitrophenol (MNXM526; chebi:57917), C6H4NO3, charge -1, SMILES O=[N+]([O-])C1=CC=C([O-])C=C1
- p-Nitrophenylmaltoheptaoside (MNXM168802; sabiorkM:27947), C48H75NO38, charge 0, SMILES O=[N+]([O-])C1=CC=C(O[C@H]2O[C@H](CO)[C@@H](O[C@H]3O[C@H](CO)[C@@H](O[C@H]4O[C@H](CO)[C@@H](O[C@H]5O[C@H](CO)[C@@H](O[C@H]6O[C@@H](CO)[C@@H](O[C@H]7O[C@@H](CO)[C@@H](O[C@H]8O[C@@H](CO)[C@@H](O)[C@H](O)C8O)[C@H](O)C7O)[C@H](O)C6O)[C@@H](O)[C@@H]5O)[C@@H](O)[C@@H]4O)[C@@H](O)[C@@H]3O)[C@@H](O)[C@@H]2O)C=C1
- H2O (WATER; mnx:WATER), H2O, charge 0, SMILES [H]O[H]
EC numbers: 3.2.1.1 (alpha-amylase)

The same reaction in each source database:
- SABIO-RK 12726: H2O + p-Nitrophenylmaltoheptaoside = p-Nitrophenol + Maltoheptaose
